BMS-986121
Type: synthetic organic

Targets:
- μ receptor [OPRM1] (allosteric modulator, positive; pKB 5.7; human; PMID 23754417)
- μ receptor [OPRM1] (allosteric modulator, positive; pEC50 6.0; human; PMID 23754417)